borrelidin
organism not stated, Comparative Toxicogenomics Database, MeSH C005066

Borrelidin results in decreased activity of protein:
- TARS1 (PMID 23425968)

Effects on cell and tissue processes:
- borrelidin results in decreased angiogenesis (PMID 23425968)
